Pathway figure: Biosynthesis of Rubellins in Ramularia collo-cygni—Genetic Basis and Pathway Proposition
Paper: Biosynthesis of Rubellins in Ramularia collo-cygni—Genetic Basis and Pathway Proposition. Francois Dussart, et al. Int J Mol Sci. 2022 Apr;23(7):3475. PMC8998751, F6

Caption: Proposed biosynthetic pathway of rubellins A–F (1–6) and 14-dehydro rubellin D 9. RccG—nonreducing, iterative type I polyketide synthase (PKS). PKS domains: ACP—acyl carrier protein; PT—product template; AT—acyl transferase; KS—keto synthase; SAT—starter unit acyl carrier protein transacylase; RccF—β-lactamase; RccH—decarboxylase; RccC—short-chain reductase; RccM—cytochrome P450; RccD—FAD-dependent monooxygenase/hydroxylase; RccL—Baeyer–Villiger monooxidase; RccB—dehydratase.
